A KEGG ortholog group

[Pathways]
Platinum drug resistance (map01524)
Apoptosis (map04210)
Apoptosis - multiple species (map04215)
Hippo signaling pathway (map04390)
Hepatitis B (map05161)
Pathways in cancer (map05200)
Chemical carcinogenesis - receptor activation (map05207)
Colorectal cancer (map05210)

[Functional classification]
KEGG Orthology (KO) > Brite Hierarchies > Protein families: metabolism > Peptidases and inhibitors
KEGG Orthology (KO) > Brite Hierarchies > Protein families: genetic information processing > Chromosome and associated proteins
Peptidases and inhibitors > Peptidase inhibitors > Family I32: IAP family
Chromosome and associated proteins > Eukaryotic type > Centromeric chromatin formation proteins > Kinetochore proteins > CPC (chromosomal passenger complex)

Name of this ortholog: baculoviral IAP repeat-containing protein 5
KEGG ortholog K08731
Symbol: BIRC5

[Genes in model organisms]
Homo sapiens (human): BIRC5
Mus musculus (house mouse): Birc5
Drosophila melanogaster (fruit fly): Det
Caenorhabditis elegans (nematode): bir-2, bir-1
Rattus norvegicus (rat): Birc5
Danio rerio (zebrafish): birc5b, birc5a

[Cross-references]
GO: 0043027

[References]
Fangusaro JR et al. Survivin: an inhibitor of apoptosis in pediatric cancer. Pediatr Blood Cancer 47:4-13 (2006) doi:10.1002/pbc.20805
Ambrosini G et al. A novel anti-apoptosis gene, survivin, expressed in cancer and lymphoma. Nat Med 3:917-21 (1997) PMID:9256286
